A biosynthetic gene cluster
Organism: Dactylosporangium vinaceum NRRL B-16297 (NCBI taxon 53362)
Biosynthetic class: PKS, Type II aromatic
Locus: CP061913.1, positions 3952193-3979843. Evidence linking the locus to the compound: Gene expression correlated with compound production [doi:10.1007/s00253-021-11404-w]; Correlation of genomic and metabolomic data [doi:10.1007/s00253-021-11404-w]
Annotation: completeness complete, quality questionable.

References: doi:10.1007/s00253-021-11404-w, doi:10.1021/acs.orglett.6b00074

This cluster makes Rubrolone B, Rubrolone A, Rubrolone A aglycon (MIBiG BGC0003338).

Compounds
- Rubrolone B: C30H27NO10, 561.1635 Da; SMILES CCCC1=C2C(=C3C(=CC(=O)C4=C(C3=O)O[C@H]5[C@@]4([C@H]([C@H]([C@H](O5)C)O)O)O)C2=O)C=C(N1C6=CC=CC=C6C(=O)O)C; bioactivity: Other; structure evidence: Mass spectrometry [doi:10.1007/s00253-021-11404-w]; database ids pubchem:132564603
- Rubrolone A: C23H23NO8, 441.1424 Da; SMILES CCCC1=C2C(=CC(=N1)C)C3=C(C4=C(C(=O)C=C3C2=O)[C@@]5([C@@H]([C@@H]([C@H](O[C@@H]5O4)C)O)O)O)O; structure evidence: NMR [doi:10.1007/s00253-021-11404-w]; database ids npatlas:NPA021088, pubchem:139589131
- Rubrolone A aglycon: C17H15NO4, 297.1001 Da; SMILES CCCC1=C2C(C3=C(O)C(O)=CC(C=C3C2=O)=O)=CC(C)=N1; structure evidence: NMR [doi:10.1007/s00253-021-11404-w]